Relations of Homo sapiens ERGIC1 in Comparative Toxicogenomics Database, through Pathway Commons
Pathway Commons computed the links between genes from records about chemicals. Many just mean that two genes share a chemical or a treatment in the cited papers.

ERGIC1 is affected by Arsenic [PMID 25304211]; Bisphenol B [PMID 34186270]; CGP 52608 [PMID 28238834]; Cuprizon [PMID 34122009]; N(alpha)-methyl-L-tryptophan [PMID 31054353]; aflatoxin B1 [PMID 30157460]; all-trans-retinoic acid [PMID 33167477]; aristolochic acid A [PMID 33212167]; arsenite(3-) [PMID 23974009]; benzo[a]pyrene [PMID 19770486, 26238291, 27901495, 30157460]; bisphenol A [PMID 25181051, 30903817, 31601247]; cadmium atom [PMID 35301059, 37325564]; cadmium dichloride [PMID 24527689]; clothianidin [PMID 31626844]; cobalt dichloride [PMID 19320972]; cyclosporin A [PMID 25562108]; ethyl methanesulfonate [PMID 23649840]; formaldehyde [PMID 23649840]; fulvestrant [PMID 31601247]; haloperidol [PMID 34122009]; hydrogen peroxide [PMID 18951874, 21179406]; ivermectin [PMID 32959892]; methotrexate [PMID 24449571]; methyl methanesulfonate [PMID 23649840]; propanal [PMID 26079696].
ERGIC1 is affected by sunitinib [PMID 31533062]; theophylline [PMID 18951874]; thimerosal [PMID 27188386]; tungsten molecular entity [PMID 28666766]; urethane [PMID 28818685]; valproic acid [PMID 23179753, 29154799].
ERGIC1 is in a complex with RORA.